Predicted human protein complexes, hu.MAP 2.0, confidence level 4 of 5 (1 is the highest)

Complex 05427: DNAJC21, ANKMY2, PTGES3, PTRH1, RCN1
Complex 05432: COL4A5, COL8A2, COL5A1, COL2A1
Complex 05436: CIAPIN1, NDOR1
Complex 05437: FBXO42, RAB28
Complex 05440: RBM47, RBM46, RBM4B, TUBA8, A1CF
Complex 05446: SDHAF3, SDHAF2, PDZRN3, SDHAF4, SDHA
Complex 05450: SUGP1, VPS25, VPS36, SNF8
Complex 05451: PKNOX2, CNDP1, POTEF, LMX1B
Complex 05452: TBL1XR1, ANKRD11, HDAC3, NCOR2, TBL1X, TBL1Y, NCOR1, GPS2
Complex 05453: TBC1D5, VPS26B, VPS26A, SNX32, VPS29, VPS35, SNX2, SNX5, SNX6, SNX1
Complex 05454: KLHL42, DTYMK, PCMT1, YDJC, RFK
Complex 05458: MADCAM1, TMEM97, TCAF2
Complex 05461: CCDC110, BTN1A1
Complex 05462: RPS6KA2, RPS6KA1, RPS6KA3, OBSL1, MISP
Complex 05469: SNX17, RHEX
Complex 05472: KANSL2, KANSL1, PHF20, MCRS1, DUS2
Complex 05474: LSM14B, SEMG2, SEMG1, NUPR1
Complex 05478: ATP6V1A, ATP6V1H, ELOC, SGTA
Complex 05479: RAPGEF5, ANK3, CHL1, ANK2, FPGS
Complex 05480: VDAC1, CISD1
Complex 05484: RBM12, ECHS1, MRI1, VCL
Complex 05487: BTBD6, BTBD3
Complex 05491: FAM200C, CRLF3
Complex 05497: ZNF410, ASNSD1, RFPL1, RFPL2, RFPL3
Complex 05501: ATP2A2, SLC1A5, PTDSS1, ESYT2, ABCD3
Complex 05502: C6orf141, MORC3
Complex 05509: POMGNT2, HENMT1, MALT1, TRIB1, PECR
Complex 05512: EFR3B, FCAR
Complex 05513: CYP26A1, KCNS3, KCNB2, SUCO
Complex 05517: SCGB2A2, SEMA3C, SEMA4D, ECEL1
Complex 05520: RGPD5;RGPD6, NEMP1, RGPD2, ADCY9, CD1B, B2M
Complex 05521: DDHD2, GAB2, TGM4
Complex 05531: PRSS50, ZNG1B, TUBB1, SFRP4, PRSS46P
Complex 05535: PNPT1, TBRG4
Complex 05543: MAP4K4, RAP2C
Complex 05547: CCDC51, PCDH20, IL1R2, YOD1, JUP
Complex 05549: CSGALNACT2, BAIAP2L2, TRIM59, MCOLN1, MANEAL
Complex 05553: ABHD16A, STXBP2, ANKHD1, SCNN1D, STX11
Complex 05554: DCAF15, RUFY3, ZEB1
Complex 05556: NAP1L3, NOLC1, FAM9A, RTF1